PIP (Homo sapiens): relations recorded in Comparative Toxicogenomics Database
This database curates links between chemicals and genes. Its gene-to-gene pairs are inferred by rule, often only because both genes are linked to the same chemical, so the cited papers may not show a direct effect.

PIP has its expression controlled by AR [PMID 10402478]; ESR1 [PMID 20884965]; ESR2 [PMID 20884965].
PIP has its state changed by ABCB1 [PMID 23896426, 25728017]; ABCG2 [PMID 23896426, 37660740]; ALAD [PMID 16341691, 19515364, 20510440, 23896426, 30025905, 30081045]; ALDH2 [PMID 23896426, 28212632]; BACH1 [PMID 23896426, 36096218]; ESR1 [PMID 23896426, 31689473]; GCLC [PMID 23896426]; GCLM [PMID 23896426, 25728017]; GSTT1 [PMID 23896426, 25728017]; HECTD4 [PMID 23896426, 28212632]; MT1A [PMID 22995156, 23896426]; MT2A [PMID 20303360, 21328412, 22005883, 23896426]; MYL2 [PMID 23896426, 28212632]; SLC11A2 [PMID 12388109, 22562489, 23896426, 25483413, 28904291]; SLC39A14 [PMID 23896426, 28904291]; SLC39A8 [PMID 22345571, 23896426, 26102734, 34822840]; SLC47A1 [PMID 23896426, 27871888]; SLC47A2 [PMID 23896426, 27871888]; SLC4A7 [PMID 17687451, 23896426]; STIM1 [PMID 23896426, 24953315]; TNF [PMID 22345571, 23896426]; TRPC1 [PMID 23896426, 24953315]; TRPM7 [PMID 23896426, 32080757]; TRPV5 [PMID 23896426, 23968883]; TRPV6 [PMID 21146870, 23896426, 23968883].
PIP has its state changed by VDR [PMID 19515364, 20692022, 23433214, 23896426].
PIP is affected by 17beta-hydroxy-5alpha-androstan-3-one [PMID 10402478]; N(alpha)-methyl-L-tryptophan [PMID 31054353]; aldehyde [PMID 25014914]; benzo[a]pyrene [PMID 27901495]; bicalutamide [PMID 10402478]; bis(2-ethylhexyl) phthalate [PMID 31163220]; cadmium atom; genistein [PMID 20884965]; hydralazine [PMID 17183730]; hydroxyflutamide [PMID 10402478]; lead(0); methoxyacetic acid [PMID 15103026]; nickel atom [PMID 24768652, 25583101]; propanal [PMID 26079696]; silicon dioxide [PMID 25895662]; valproic acid [PMID 17183730].